FLO8 regulon
Candida glabrata CBS138, YEASTRACT+

Systematic name: CAGL0G03421g
Targets: 6 genes: 1 with DNA binding evidence, 6 with expression evidence, 1 with both
Sign: positive means that the factor raises the gene's expression

DNA footprinting (direct evidence; PMID 19426114). Strain CBS138. Condition: Paraben stress. Genes positively regulated (1):
EPA6

DNA footprinting (direct evidence; PMID 19426114). Strain CBS138. Condition: Sorbic acid stress. Genes positively regulated (1):
EPA6

RT-PCR - wt vs TF mutant (indirect evidence; PMID 35122657). Strain CBS138. Condition: YPD, 30.C, 16h. Genes negatively regulated (3):
CDR1, PDH1, SNQ2

RT-PCR - wt vs TF mutant (indirect evidence; PMID 35122657). Strain CBS138. Condition: YPD, 30.C, 16h. Genes positively regulated (3):
EPA1, EPA6, EPA7
